Category: Hypophosphatemic Rickets, X-Linked Dominant
Organism: Homo sapiens
Source: DisGeNet, disease

Members (2):
CLCN5, PHEX